MNXR108798: trans-4-hydroxycyclohexanecarboxylate:NAD+ 4-oxidoreductase

Reaction: NADH + H(+) + 4-oxocyclohexane-1-carboxylate = trans-4-hydroxycyclohexane-1-carboxylate + NAD(+)
Mass and charge balanced.
EC numbers: 1.1.1.226 (trans-4-hydroxycyclohexanecarboxylate dehydrogenase)

The same reaction in each source database:
- KEGG R04307 (trans-4-hydroxycyclohexanecarboxylate:NAD+ 4-oxidoreductase): trans-4-Hydroxycyclohexanecarboxylate + NAD+ <=> 4-Oxocyclohexanecarboxylate + NADH + H+
- MetaCyc 1.1.1.226-RXN: trans-4-hydroxycyclohexanecarboxylate + NAD+ = 4-oxocyclohexanecarboxylate + NADH + H+
- Rhea 17429: trans-4-hydroxycyclohexane-1-carboxylate + NAD(+) = 4-oxocyclohexane-1-carboxylate + NADH + H(+)
- ModelSEED rxn02999 (trans-4-hydroxycyclohexanecarboxylate:NAD+ 4-oxidoreductase; 4-hydroxycyclohexanecarboxylate dehydrogenase; R04307; trans-4-hydroxycyclohexanecarboxylate dehydrogenase): NAD + trans-4-Hydroxycyclohexanecarboxylate = NADH + H+ + 4-Oxocyclohexanecarboxylate
